Perphenazine maleate
KEGG compound C13540

Properties
- Formula: C21H26ClN3OS. (C4H4O4)2
- Exact mass: 635.1704
- Mol weight: 636.11

Comment
- Same as: D02037

Cross-references
- CAS: 5352-90-9
- PubChem: 853907
- ChEBI: 34912
- NIKKAJI: J244.018K
